References for The (Lambda) Phage Portal Protein 5 (PPP5) Family (TC 1.W.5)
============================================================

Kochan, J. and H. Murialdo. (1983). Early intermediates in bacteriophage lambda prohead assembly. II. Identification of biologically active intermediates. Virology 131: 100-115.
Kochan, J., J.L. Carrascosa, and H. Murialdo. (1984). Bacteriophage lambda preconnectors. Purification and structure. J. Mol. Biol. 174: 433-447.
Yeo, A. and M. Feiss. (1995). Specific interaction of terminase, the DNA packaging enzyme of bacteriophage lambda, with the portal protein of the prohead. J. Mol. Biol. 245: 141-150.